# EBV BPLF1 to TLR2/4-NFKB signaling pathway
KEGG network element N00466, Homo sapiens
Type: Pathogen

## Definition
BPLF1 -| (TRAF6+TAK1+(TAB1,TAB2))

## Steps
1) BPLF1 inhibits (TRAF6+TAK1+(TAB1,TAB2)) (TRAF6+MAP3K7+(TAB1, TAB2)).

## Perturbants
K22972 (BPLF1)  BPLF1; EBV large tegment protein deneddylase

## Genes
TRAF6; TNF receptor associated factor 6 (GeneID 7189)
MAP3K7; mitogen-activated protein kinase kinase kinase 7 (GeneID 6885)
TAB1; TGF-beta activated kinase 1 (MAP3K7) binding protein 1 (GeneID 10454)
TAB2; TGF-beta activated kinase 1 (MAP3K7) binding protein 2 (GeneID 23118)

## Network maps
TLR signaling (nt06517)
Epstein-Barr virus (EBV) (nt06165)

## Pathways
Epstein-Barr virus infection (hsa05169)

## Diseases
Burkitt lymphoma (H00008)
Hodgkin lymphoma (H00007)
Nasopharyngeal cancer (H00054)

## References
van Gent M et al. Epstein-Barr virus large tegument protein BPLF1 contributes to innate immune evasion through interference with toll-like receptor signaling. PLoS Pathog 10:e1003960 (2014) doi:10.1371/journal.ppat.1003960
Rajsbaum R and Garcia-Sastre A. Viral evasion mechanisms of early antiviral responses involving regulation of ubiquitin pathways. Trends Microbiol 21:421-9 (2013) doi:10.1016/j.tim.2013.06.006
Saito S et al. Epstein-Barr virus deubiquitinase downregulates TRAF6-mediated NF-kappaB signaling during productive replication. J Virol 87:4060-70 (2013) doi:10.1128/JVI.02020-12
